Melanin biosynthesis in Sus scrofa (Pig)

Class: Pigment biosynthesis

Member: L-dopachrome tautomerase, gene DCT, UniProt Q4R1H1, EC 5.3.3.12
  L-dopachrome = 5,6-dihydroxyindole-2-carboxylate [RHEA:13041]
  Cofactors: Zn(2+)
  Location: Melanosome membrane; Single-pass type I membrane protein. Melanosome
  Function: Plays a role in melanin biosynthesis. Catalyzes the conversion of L-dopachrome into 5,6-dihydroxyindole-2-carboxylic acid (DHICA).
